GCM2-mediated transcription
KEGG network element N00293, Homo sapiens
Type: Reference

## Definition
GCM2 => PTH

## Steps
(1) GCM2 induces expression of PTH.

## Genes
  GCM2; glial cells missing homolog 2 (GeneID 9247)
  PTH; parathyroid hormone (GeneID 5741)

## Network maps
  CaSR-PTH signaling (nt06318)

## Pathways
  Parathyroid hormone synthesis, secretion and action (hsa04928)

## References
  Kawahara M et al. Involvement of GCMB in the transcriptional regulation of the human parathyroid hormone gene in a parathyroid-derived cell line PT-r: effects of calcium and 1,25(OH)2D3. Bone 47:534-41 (2010) doi:10.1016/j.bone.2010.05.031
